Pathway figure: Auxin perception and downstream events
Paper: Auxin perception and downstream events. Lucia Strader, et al. Curr Opin Plant Biol. ;33:8-14. PMC5050066, Figure 1
Text mining of the figure suggests these Homo sapiens genes: NXPH4, NPY, ARF5, DYNLL1, ARL14

Caption: The organogenesis pathway is strikingly analogous to the blue light-mediated phototropic response. Arabidopsis plants with compromised PIN1 or PID or NPY or ARF5/MP fail to produce flowers whereas mutations in PHOT1 or NPH3 or ARF7/NPH4 cause defects in normal phototropic responses to blue light. PID is homologous to PHOT1 and NPYs are homologous to NPH3. Moreover, ARF5/MP is very similar to ARF7/NPH4. The starting point for phototropic response is the perception of light by the LOV domains in PHOT1. Light activates the kinase activity in PHOT1 and consequently phosphorylation status of NPH3 is altered. The role of ARF7/NPH4 in phototropism is not understood because phototropic response is generally believed to be non-genomic. PID lacks a receptor domain and we hypothesize that PIN proteins may function as an auxin receptor based on genetic evidences. The function of PIN/PID complex in the auxin-mediated organogenesis pathway is equivalent to PHOT1 in the phototropism pathway.
